MNXR200929: reaction in the MetaNetX namespace

Reaction: 1-(9Z)-octadecenoyl-2-octadecanoyl-sn-glycero-3-phosphocholine (MNXM69662) + 1-nonadecanoyl-sn-glycero-3-phosphocholine (MNXM69885) = 1-nonadecanoyl-2-(9Z-octadecenoyl)-sn-glycero-3-phosphocholine (MNXM69900) + 2-octadecanoyl-sn-glycero-3-phosphocholine (MNXM734087)
Mass and charge balanced.
Compounds:
- 1-(9Z)-octadecenoyl-2-octadecanoyl-sn-glycero-3-phosphocholine (MNXM69662; chebi:76073), C44H86NO8P, charge 0, SMILES CCCCCCCC/C=C\CCCCCCCC(=O)OC[C@H](COP(=O)([O-])OCC[N+](C)(C)C)OC(=O)CCCCCCCCCCCCCCCCC
- 1-nonadecanoyl-sn-glycero-3-phosphocholine (MNXM69885; chebi:131989), C27H56NO7P, charge 0, SMILES CCCCCCCCCCCCCCCCCCC(=O)OC[C@@H](O)COP(=O)([O-])OCC[N+](C)(C)C
- 1-nonadecanoyl-2-(9Z-octadecenoyl)-sn-glycero-3-phosphocholine (MNXM69900; chebi:172373), C45H88NO8P, charge 0, SMILES CCCCCCCC/C=C\CCCCCCCC(=O)O[C@H](COC(=O)CCCCCCCCCCCCCCCCCC)COP(=O)([O-])OCC[N+](C)(C)C
- 2-octadecanoyl-sn-glycero-3-phosphocholine (MNXM734087; chebi:76076), C26H54NO7P, charge 0, SMILES CCCCCCCCCCCCCCCCCC(=O)O[C@H](CO)COP(=O)([O-])OCC[N+](C)(C)C

The same reaction in each source database:
- Rhea 67508: 1-(9Z)-octadecenoyl-2-octadecanoyl-sn-glycero-3-phosphocholine + 1-nonadecanoyl-sn-glycero-3-phosphocholine = 2-octadecanoyl-sn-glycero-3-phosphocholine + 1-nonadecanoyl-2-(9Z-octadecenoyl)-sn-glycero-3-phosphocholine
